The Iron Transporting Hinokitiol (Hinokitiol) Family (TC 2.B.71)

Transporter Classification Database family. Class 2: Electrochemical Potential-driven Transporters; subclass 2.B: Nonribosomally synthesized porters.

The Iron Transporting Hinokitiol (Hinokitiol) Family Deficiencies of the transmembrane iron-transporting protein ferroportin (FPN1) cause the iron misdistribution that underlies ferroportin disease, anemia of inflammation, and several other human diseases and conditions. A small molecular natural product, hinokitiol, is a surrogate transmembrane iron transporter that can restore hemoglobinization in zebrafish deficient in other iron transporting proteins and can increase gut iron absorption in FPN1-deficient flatiron mice. Hinokitiol redistributes iron from the liver to red blood cells in flatiron mice, thereby increasing hemoglobin and hematocrit (Ekaputri et al. 2022). Hinokitiol releases iron trapped within liver macrophages; hinokitiol-Fe complexes transfer iron to transferrin, and the resulting transferrin-Fe complexes drive red blood cell maturation in a transferrin-receptor-dependent manner. In FPN1-deficient primary macrophages derived from patients with ferroportin disease, hinokitiol moves labile iron from inside to outside cells and decreases intracellular ferritin levels (Ekaputri et al. 2022).